Possible Mus musculus genes, matched automatically to the figure's text: Cpt2, Etfdh, C3, ci

Caption: Overview of the main cellular and mitochondrial energy metabolism pathways. Mitochondrial metabolic pathways are fueled by glucose, fatty acids, and amino acids through respective catabolic processes to produce acetyl-CoA, a primary substrate for the TCA cycle, which is also recycled in the fatty acid β-oxidation (FAO) pathway producing NADH and FADH2 reducing equivalents that feed the ETC CI and CII, respectively. Glucose undergoes glycolysis in the cytoplasm to form pyruvate which is converted into acetyl-CoA in mitochondria by the PDHC. Acetyl-CoA enters a series of enzyme-catalyzed reactions in the TCA cycle producing reduced forms of NADH and FADH2 required for the transport of electrons to the ETC (the flow of electrons is illustrated by a grey dashed line). CI, CIII and CIV pump protons from the matrix to the IMS, generating a proton-motive force across the IMM, that drives the flux of protons back into the matrix via the ATP synthase to harness energy released in the form of ATP. The oxidation of NADH and FADH2 via CI and CII replenishes the electron acceptors NAD+ and FAD to maintain TCA cycle activity. Fatty acids are imported into the mitochondria in the form of fatty-acyl-CoA via the carnitine shuttle system (CPT1 and CPT2) to enter the β-oxidation cyclic pathway. Initially, fatty acyl-CoAs undergo dehydrogenation resulting in a production of a FADH2 reducing equivalent that transfers electrons to the electron transfer protein ETF and subsequently to the ubiquinone pool via the ETF ubiquinone oxidoreductase (ETF-QO), thus facilitating the entry of electrons to CIII. The remaining three catalytic steps involve hydration, second dehydrogenation during which NAD+ is reduced to NADH that is subsequently re-oxidized by CI, and thiolysis. In the final step, two carbons are removed from the fatty acyl-CoA ester, resulting in shortening of the entry product and its recycling via the FAO pathway. In addition, a molecule of acetyl-CoA is generated that contributes to the overall mitochondrial pool of acetyl-CoA used in the TCA cycle. Amino-acid degradation also contributes to the production of pyruvate, acetyl-CoA, or metabolic intermediates to be oxidized in TCA cycle. Abbreviations are as follows: CI: Complex I, CII: Complex II, CIII: Complex III, CIV: Complex IV, CV: Complex V, CoQ: coenzyme Q/ubiquinone, cyt c: cytochrome c, Acetyl-CoA: acetyl coenzyme A, PDHC: pyruvate dehydrogenase complex, CPT1/2: carnitine palmitoyltrasnferase 1/2, ETF: electron transfer flavoprotein, ETF-DH: ETF dehydrogenase, NADH: nicotinamide adenine nucleotide, FADH2: flavin adenine dinucleotide, ADP: adenosine diphosphate, ATP: adenosine triphosphate.
Paper: Mitochondrial OXPHOS Biogenesis: Co-Regulation of Protein Synthesis, Import, and Assembly Pathways. Jia Xin Tang, et al. Int J Mol Sci. 2020 Jun;21(11):3820. PMC7312649, F1
Pathway figure: Main cellular and mitochondrial energy metabolism pathways
